Reaction: L-prolinamide amidohydrolase
KEGG reaction R09650

Equation
L-Prolinamide + H2O <=> L-Proline + Ammonia

Compounds
H2O (C00001, H2O)
Ammonia (C00014, NH3)
L-Proline (C00148, C5H9NO2)
L-Prolinamide (C19781, C5H10N2O)

Substrate-product pairs
L-Proline / L-Prolinamide (RC02596)

Enzymes
L-proline amide hydrolase (EC 3.5.1.101)

Cross-references
RHEA: 26513
